Pathway figure: Anti-Inflammatory Strategies in Cartilage Repair
Paper: Anti-Inflammatory Strategies in Cartilage Repair. Ying Zhang, et al. Tissue Eng Part B Rev. 2014 Dec 1;20(6):655-668. PMC4241874, FIG. 2.

Caption: Schematic representation of key signaling pathways in the inflammatory process and potential strategies for inflammatory inhibition in cartilage repair. Use of anticytokine and chondroprotective drugs against IL-1, TNFα, or against their receptors is a direct and effective approach in the suppression of inflammation. Strategies targeting disturbance or intervention of key signal pathways in cytosol have been developed such as blocking the mitogen-activated protein kinases (MAPK) signal pathways or the nuclear factor-kappa B (NF-κB) pathway. Using inhibitors for downstream products of degradative enzymes, such as MMPs, cyclooxygenase 2 (COX-2), inducible nitric oxide synthase (iNOS), and ADAMTS, can also effectively protect cartilage from degradation and inflammation. Growth factors such as fibroblast growth factor (FGF)-2, insulin-like growth factor (IGF)-I, or transforming growth factor (TGF)-β may interfere with inflammation by blocking the associated signal pathways. Use of growth factors is a possible anti-inflammatory strategy in cartilage repair despite the fact that growth factors can promote neocartilage formation. Color images available online at www.liebertpub.com/teb
